ProtoporphyrinogenIX (cpd00791) in ModelSEED biochemistry

formula C34H38N4O4, charge -2, mass 566.0; SMILES C=Cc1c2[nH]c(c1C)Cc1[nH]c(c(CCC(=O)[O-])c1C)Cc1[nH]c(c(C)c1CCC(=O)[O-])Cc1[nH]c(c(C)c1C=C)C2; InChIKey UHSGPDMIQQYNAX-UHFFFAOYSA-L

Synonyms: 21H,23H-Porphine-2,18-dipropanoic acid, 7,12-diethenyl-5,10,15,20,22,24-hexahydro-3,8,13,17-tetramethyl-; 3,3'-(8,13-diethynyl-3,7,12,17-tetramethyl-5,10,15,20,22,24-hexahydroporphyrin-2,18-diyl)dipropanoate; Protoporphyrinogen IX; protoporphyrinogen; protoporphyrinogen IX

KEGG C01079; MetaCyc PROTOPORPHYRINOGEN; ChEBI 57307; BiGG pppg9

Formed in:
- O2 + 2 H+ + CoproporphyrinogenIII => 2 H2O + 2 CO2 + ProtoporphyrinogenIX (rxn02303, EC 1.3.3.3)
- 2 S-Adenosyl-L-methionine + CoproporphyrinogenIII <=> 2 CO2 + 2 L-Methionine + ProtoporphyrinogenIX + 2 5'-Deoxyadenosine (rxn04704, EC 1.3.98.3, 1.3.99.22)
- ProtoporphyrinogenIX [inside] <=> ProtoporphyrinogenIX [outside] (rxn09721)
- 2 O2 + 2 H+ + CoproporphyrinogenIII => 2 CO2 + 2 H2O2 + ProtoporphyrinogenIX (rxn12220)
- O2 + Coproporphyrinogen <=> 2 CO2 + ProtoporphyrinogenIX (rxn12988)
- 2 NADPH + 2 S-Adenosyl-L-methionine + CoproporphyrinogenIII + 2 ferrodoxin (oxidized form 4:2) <=> 2 NADP + 2 CO2 + 2 L-Methionine + 2 H+ + ProtoporphyrinogenIX + 2 5'-Deoxyadenosine + 2 ferrodoxin (reduced form 4:2) (rxn13682)
- O2 + CoproporphyrinogenIII => 2 CO2 + ProtoporphyrinogenIX (rxn30977)
- S-Adenosyl-L-methionine + CoproporphyrinogenIII <=> 2 CO2 + L-Methionine + H+ + ProtoporphyrinogenIX + 5'-Deoxyadenosine (rxn31515)
- 6 H+ + Protoporphyrin + 6 e- <=> ProtoporphyrinogenIX (rxn40804)
- Protoporphyrin [inside] + 3 Menaquinols [outside] <=> ProtoporphyrinogenIX [inside] + 3 Menaquinones [outside] (rxn58806)
- 6 H+ [inside] + Protoporphyrin [inside] + 6 e- [outside] <=> ProtoporphyrinogenIX [inside] (rxn59145)
Consumed in:
- 3 O2 + 2 ProtoporphyrinogenIX <=> 6 H2O + 2 Protoporphyrin (rxn02304, EC 1.3.3.4)
- 1.5 O2 + ProtoporphyrinogenIX <=> 3 H2O + Protoporphyrin (rxn09179, EC 1.3.3.4)
- 3 Fumarate + ProtoporphyrinogenIX <=> 3 Succinate + Protoporphyrin (rxn09180, EC 1.3.3.4)
- O2 + ProtoporphyrinogenIX <=> 2 H2O + 2 H+ + Protoporphyrin (rxn12219)
- O2 [inside] + ProtoporphyrinogenIX [outside] <=> Protoporphyrin [outside] (rxn12989)
- ProtoporphyrinogenIX <=> 6 H+ + Protoporphyrin (rxn13893)
- ProtoporphyrinogenIX + 3 mql7 <=> Protoporphyrin + 3 Menaquinol (rxn16331, EC 1.3.5.3)
- 3 O2 + ProtoporphyrinogenIX <=> 3 H2O2 + Protoporphyrin (rxn20627, EC 1.3.3.4)
- ProtoporphyrinogenIX + 3 Menaquinones <=> Protoporphyrin + 3 Menaquinols (rxn26364, EC 1.3.5.3)
- 3 O2 + 6 H+ + ProtoporphyrinogenIX => 6 H2O + Protoporphyrin (rxn28460, EC 1.3.3.4)
- O2 + ProtoporphyrinogenIX <=> Protoporphyrin (rxn30750)
- ProtoporphyrinogenIX + 3 a menaquinone <=> Protoporphyrin + 3 a menaquinol (rxn49791)
- ProtoporphyrinogenIX + 3 Menaquinone 8 <=> Protoporphyrin + 3 Menaquinol 8 (rxn49964)
- ProtoporphyrinogenIX + 3 Sulfur-Acceptors <=> 6 H+ + Protoporphyrin + 3 Donor-H2 (rxn55171)
- ProtoporphyrinogenIX + 3 a ubiquinone <=> Protoporphyrin + 3 a ubiquinol (rxn55566)
- ProtoporphyrinogenIX + 3 a_quinone <=> Protoporphyrin + 3 a quinol (rxn55772)
- ProtoporphyrinogenIX [inside] + 3 ETR-Quinones [outside] <=> Protoporphyrin [inside] + 3 ETR-Quinols [outside] (rxn58665)
- ProtoporphyrinogenIX [inside] + 3 Ubiquinones [outside] <=> Protoporphyrin [inside] + 3 Ubiquinols [outside] (rxn58835)